Organism: Escherichia coli K-12 MG1655
Source: sRNATarBase 3

Targets (3):
- rpoC, RNA polymerase subunit beta': Protein target
- rpoB, RNA polymerase subunit beta: Protein target
- rpoD, RNA polymerase sigma factor RpoD: Protein target

Small RNA: ssrS
Regulator gene: ncRNA
